Pathway figure: SARS‐CoV‐2 ORF10 antagonizes STING‐dependent interferon activation and autophagy
Paper: SARS‐CoV‐2 ORF10 antagonizes STING‐dependent interferon activation and autophagy. Lulu Han, et al. J Med Virol. 2022 Jul 7 ;94(11):5174-5188. PMC9350412, F7
Automatic matches of the figure's words to Homo sapiens gene names (unchecked): CGAS, IRF3, TBK1, TH, ACE2

Caption: A schematic diagram describing the molecular mechanisms of SARS‐CoV‐2 ORF10‐mediated inhibition of the cGAS–STING signaling pathway. SARS‐CoV‐2 infection causes cGAS activation, which produces cGAMP and induces STING translocation from the ER to the Golgi. SARS‐CoV‐2 ORF10 prevents STING translocation and inhibits STING–TBK1 interaction to impair STING activation, leading to the suppression of STING‐mediated IRF3 activation and IFN induction. ACE2, angiotensin‐converting enzyme 2; cGAMP, cyclic GMP–AMP; cGAS, cyclic GMP–AMP synthase; ER, endoplasmic reticulum; IFN, interferon; IRF3, interferon regulatory factor 3; ORF10,open reading frame 10; SARS‐CoV‐2, severe acute respiratory syndrome coronavirus 2.
